Demethyl-desacetyl-rifamycin SV (cpd10423) in ModelSEED biochemistry

formula C34H42NO11, charge -1, mass 640.0; SMILES C/C1=C/C=C/[C@H](C)[C@H](O)[C@@H](C)[C@@H](O)[C@@H](C)[C@H](O)[C@H](C)[C@@H](O)/C=C/O[C@@]2(C)Oc3c(C)c([O-])c4c(O)c(cc(O)c4c3C2=O)NC1=O; InChIKey SZBBSPYCRZEOIN-KATQMFCOSA-M

Synonyms: 25-O-deacetyl-27-O-demethylrifamycin SV; 27-O-Demethyl-25-O-desacetylrifamycin SV; 27-O-demethyl-25-O-deacetyl-rifamycin SV; 27-O-demethyl-25-O-desacetyl-rifamycin SV

KEGG C14725; MetaCyc CPD-10238

Formed in:
- Demethyl-desacetyl-rifamycin S + Donor-H2 <=> H+ + Demethyl-desacetyl-rifamycin SV + Acceptor (rxn47690)
Consumed in:
- Demethyl-desacetyl-rifamycin SV => H+ + Demethyl-desacetyl-rifamycin S (rxn04803)
- Demethyl-desacetyl-rifamycin SV => 27-O-Demethyl-rifamycin SV (rxn04804)
- Acetyl-CoA + Demethyl-desacetyl-rifamycin SV <=> CoA + 27-O-Demethyl-rifamycin SV (rxn39784)